Organism: Mus musculus

Receptors in cell-cell communication lists:
Areg (Amphiregulin): listed by Baccin 2020, OmniPath ligrecextra; most lists have ligand and receptor the other way round; membrane ligand; curators' verdict: not expressed
Egf (Pro-epidermal growth factor): listed by Baccin 2020, OmniPath ligrecextra; most lists have ligand and receptor the other way round; membrane ligand; curators' verdict: not expressed; PMID 12093292
L1cam (Neural cell adhesion molecule L1): listed by Baccin 2020; most lists have ligand and receptor the other way round; membrane ligand; curators' verdict: incorrect

Ligand: Erbb3
Protein name: Receptor tyrosine-protein kinase erbB-3